Reaction: 2 PMF [side 1] + MK-8 [side 2] + 2 Ferrocytochrome [side 2] = 2 PMF [side 2] + 2 ferricytochrome b [side 2] + Menaquinol 8 [side 2]
Not balanced or not checked. Transport between compartments.
Compounds:
- PMF (MNXM01; mnx:PMF), H, charge 1, SMILES [H+]
- MK-8 (MNXM1370053; chebi:205208), C51H72O2, charge 0, SMILES CC(C)=CCCC(C)=CCCC(C)=CCCC(C)=CCCC(C)=CCCC(C)=CCCC(C)=CCCC(C)=CCC1=C(C)C(=O)C2=C(C=CC=C2)C1=O
- Ferrocytochrome (MNXM5750; hmdb:HMDB0012947), C33H32FeN4O4, charge 2, SMILES C=CC1=C2C=C3C(C)=C(C)C4=[N+]3[Fe]35N6C(=C4)C(C)=C(CCC(=O)O)C6=CC4=[N+]3C(=CC(=C1C)N25)C(C)=C4CCC(=O)O
- ferricytochrome b (MNXM11551; chebi:5022)
- Menaquinol 8 (MNXM1368769; biggM:mql8), C51H74O2, charge 0, SMILES CC(C)=CCCC(C)=CCCC(C)=CCCC(C)=CCCC(C)=CCCC(C)=CCCC(C)=CCCC(C)=CCC1=C(O)C2=C(C=CC=C2)C(O)=C1C

The same reaction in each source database:
- BiGG: Menaquinone 8 [cytosol] + 2 H+ [periplasm] + 2 Ferrocytochrome c C42H53FeN8O6S2 [cytosol] = Menaquinol 8 [cytosol] + 2 Ferricytochrome b [cytosol]

Names: Cytochrome b Menaquinone oxidoreductase

Source identifiers: BiGG CYTBMQOR2pp
MetaNetX MNXR97034
